IDS2 (SGD:S000003682)
Organism: Saccharomyces cerevisiae S288C
Type: Gene Ontology causal activity model

Annotated activities:
- IDS2 acts in meiotic cell cycle [mutant phenotype: PMID 7565676]
Other statements:
- IDS2 (located in cytoplasm) [high throughput direct assay: PMID 14562095]
- IDS2 (located in nucleus) [high throughput direct assay: PMID 14562095]